SCC;melanoma
Organism: Homo sapiens
Source: CancerGeneCensus, tumour types somatic

Members (3):
1. BCL2L12, BCLAF1, TNC